Dendritic cell migration mediated by ICAM2 receptor ligand and CD209 signaling receptor
Organism: Homo sapiens
Type: Gene Ontology causal activity model
Gene products: CD209, ICAM2

Activities:
1. receptor ligand activity, enabled by ICAM2 [PMID 11017109]
   input: CD209 [PMID 11017109]
   occurs in: plasma membrane (part of endothelial cell of vascular tree) [PMID 1676048]
   part of: dendritic cell migration [PMID 11017109]
   directly positively regulates (+) step 2 (CD209 cell adhesion receptor activity) [PMID 10721994]

2. cell adhesion receptor activity, enabled by CD209 [PMID 11017109]
   occurs in: plasma membrane (part of dendritic cell) [PMID 14709546]
   part of: dendritic cell migration [PMID 11017109]